4-Methyl-4-aza-5-pregnene-3,20-dione
KEGG compound C15133

Properties
Formula: C21H31NO2
Exact mass: 329.2355
Mol weight: 329.4763

Cross-references
PubChem: 17396130
ChEBI: 79651
NIKKAJI: J2.793.078F
